aromatic-L-amino-acid/L-tryptophan decarboxylase
KEGG ortholog K01593
Symbol: DDC, TDC
EC: 4.1.1.28, 4.1.1.105

[Reactions catalysed]
- L-Tryptophan <=> Tryptamine + CO2 (R00685)
- L-Phenylalanine <=> Phenethylamine + CO2 (R00699)
- L-Tyrosine <=> Tyramine + CO2 (R00736)
- 3,4-Dihydroxy-L-phenylalanine <=> Dopamine + CO2 (R02080)
- 5-Hydroxy-L-tryptophan <=> Serotonin + CO2 (R02701)
- 5-Hydroxykynurenamine + CO2 <=> 5-Hydroxykynurenine (R04909)

[Pathways]
- Tyrosine metabolism (map00350)
- Phenylalanine metabolism (map00360)
- Tryptophan metabolism (map00380)
- Indole alkaloid biosynthesis (map00901)
- Isoquinoline alkaloid biosynthesis (map00950)
- Betalain biosynthesis (map00965)
- Metabolic pathways (map01100)
- Biosynthesis of secondary metabolites (map01110)
- Axon regeneration (map04361)
- Serotonergic synapse (map04726)
- Dopaminergic synapse (map04728)
- map04900 (map04900)
- Cocaine addiction (map05030)
- Amphetamine addiction (map05031)
- Alcoholism (map05034)

[Modules]
- Melatonin biosynthesis, animals, tryptophan => serotonin => melatonin (M00037)
- Catecholamine biosynthesis, tyrosine => dopamine => noradrenaline => adrenaline (M00042)
- Melatonin biosynthesis, plants, tryptophan => serotonin => melatonin (M00936)
- Geissoschizine biosynthesis, tryptophan => geissoschizine (M00981)

[Diseases]
- Aromatic L-amino acid decarboxylase deficiency (H01161)

[Functional classification]
- KEGG Orthology (KO) > Brite Hierarchies > Protein families: signaling and cellular processes > Exosome
- Enzymes > 4. Lyases > 4.1  Carbon-carbon lyases > 4.1.1  Carboxy-lyases > 4.1.1.28  aromatic-L-amino-acid decarboxylase
- Enzymes > 4. Lyases > 4.1  Carbon-carbon lyases > 4.1.1  Carboxy-lyases > 4.1.1.105  L-tryptophan decarboxylase
- Exosome > Exosomal proteins > Exosomal proteins of other body fluids (saliva and urine)

[Genes in model organisms]
- Homo sapiens (human): DDC
- Mus musculus (house mouse): Ddc
- Drosophila melanogaster (fruit fly): Ddc
- Caenorhabditis elegans (nematode): basl-1, bas-1
- Arabidopsis thaliana (thale cress): AAS
- Rattus norvegicus (rat): Ddc
- Danio rerio (zebrafish): ddc
- Oryza sativa japonica (Japanese rice): TDC2, 4344636, 4344637, 4348564

[Cross-references]
- COG: COG0076
- GO: 0004058 0036469

[References]
- Siow YL and Dakshinamurti K. Neuronal dopa decarboxylase. Ann N Y Acad Sci 585:173-88 (1990) PMID:2192610
- Koyanagi T et al. Eukaryotic-type aromatic amino acid decarboxylase from the root colonizer Pseudomonas putida is highly specific for 3,4-dihydroxyphenyl-L-alanine, an allelochemical in the rhizosphere. Microbiology 158:2965-74 (2012) doi:10.1099/mic.0.062463-0
- Goddijn OJ et al. Nucleotide sequence of the tryptophan decarboxylase gene of Catharanthus roseus and expression of tdc-gusA gene fusions in Nicotiana tabacum. Mol Gen Genet 242:217-25 (1994) PMID:8159173
